A drug

Properties
- Formula: C6394H9870N1694O2024S46
- Exact mass: 144240.8629
- Mol weight: 144329.99
- Type: Peptide Monoclonal antibody
- Sequence: (Heavy chain) QVQLQQSGPE LEKPGASVKI SCKASGYSFT GYTMNWVKQS HGKSLEWIGL ITPYNGASSY NQKFRGKATL TVDKSSSTAY MDLLSLTSED SAVYFCARGG YDGRGFDYWG SGTPVTVSSA STKGPSVFPL APSSKSTSGG TAALGCLVKD YFPEPVTVSW NSGALTSGVH TFPAVLQSSG LYSLSSVVTV PSSSLGTQTY ICNVNHKPSN TKVDKKVEPK SCDKTHTCPP CPAPELLGGP SVFLFPPKPK DTLMISRTPE VTCVVVDVSH EDPEVKFNWY VDGVEVHNAK TKPREEQYNS TYRVVSVLTV LHQDWLNGKE YKCKVSNKAL PAPIEKTISK AKGQPREPQV YTLPPSRDEL TKNQVSLTCL VKGFYPSDIA VEWESNGQPE NNYKTTPPVL DSDGSFFLYS KLTVDKSRWQ QGNVFSCSVM HEALHNHYTQ KSLSLSPGK (Light chain) DIELTQSPAI MSASPGEKVT MTCSASSSVS YMHWYQQKSG TSPKRWIYDT SKLASGVPGR FSGSGSGNSY SLTISSVEAE DDATYYCQQW SKHPLTFGSG TKVEIKRTVA APSVFIFPPS DEQLKSGTAS VVCLLNNFYP REAKVQWKVD NALQSGNSQE SVTEQDSKDS TYSLSSTLTL SKADYEKHKV YACEVTHQGL SSPVTKSFNR GEC (Disulfide bridge: H22-H96, H146-H202, H222-L213, H228-H'228, H231-H'231, H263-H323, H369-H427, H'22-H'96, H'146-H'202, H'222-L'213, H'263-H'323, H'369-H'427, L23-L87, L133-L193, L'23-L'87, L'133-L'193)

Efficacy
- Antineoplastic, Anti-mesothelin antibody

Targets
- MSLN

The drug described above: Amatuximab (USAN)
KEGG drug D09767

Classification
- Target-based classification of drugs > Not elsewhere classified > Cellular process > Membrane trafficking > MSLN

Cross-references
- CAS: 931402-35-6
- PubChem: 124490507
